Organism: Homo sapiens
Source: miRTarBase
Content: experimentally tested microRNA to target interactions; genes are those of the organism named

Weak evidence from HITS-CLIP, PMID 19536157 (7):
ARK2C CYP4F11 FKRP MTMR6 RBX1 SH2D5 STON2

Weak evidence from HITS-CLIP, PMID 23313552 (4):
ACACA, ARHGEF18, GPRC5A, ITPRIPL2

Weak evidence from HITS-CLIP, PMID 23824327 (32):
- AP5M1 (adaptor related protein complex 5 subunit mu 1)
- ARHGAP18 (Rho GTPase activating protein 18)
- BNC2 (basonuclin zinc finger protein 2)
- CHCHD3 (coiled-coil-helix-coiled-coil-helix domain containing 3)
- DCP2 (decapping mRNA 2)
- EIF4EBP2 (eukaryotic translation initiation factor 4E binding protein 2)
- FBXL4 (F-box and leucine rich repeat protein 4)
- FMO4 (flavin containing dimethylaniline monoxygenase 4)
- HSPD1 (heat shock protein family D (Hsp60) member 1)
- HYCC2 (hyccin PI4KA lipid kinase complex subunit 2)
- IL17REL (interleukin 17 receptor E like)
- IL2RA (interleukin 2 receptor subunit alpha)
- KAT6B (lysine acetyltransferase 6B)
- MAPKAPK5 (MAPK activated protein kinase 5)
- MED28 (mediator complex subunit 28)
- MICALL1 (MICAL like 1)
- MTX3 (metaxin 3)
- PCNP (PEST proteolytic signal containing nuclear protein)
- POLA2 (DNA polymerase alpha 2, accessory subunit)
- RBBP5 (RB binding protein 5, histone lysine methyltransferase complex subunit)
- RBM23 (RNA binding motif protein 23)
- RNF152 (ring finger protein 152)
- SCUBE3 (signal peptide, CUB domain and EGF like domain containing 3)
- SLC25A45 (solute carrier family 25 member 45)
- SLC6A6 (solute carrier family 6 member 6)
- SMOC1 (SPARC related modular calcium binding 1)
- SSX5 (SSX family member 5)
- TRPC4AP (transient receptor potential cation channel subfamily C member 4 associated protein)
- UPF3A (UPF3A regulator of nonsense mediated mRNA decay)
- ZNF106 (zinc finger protein 106)
- ZNF440 (zinc finger protein 440)
- ZNF621 (zinc finger protein 621)

Weak evidence from HITS-CLIP, PMID 24906430 (2):
FEM1A, KIAA0040

Weak evidence from HITS-CLIP, PMID 27418678 (2):
CKAP2L, SLC33A1

Weak evidence from HITS-CLIP, PMID 28735896 (3):
- CMTM6 (CKLF like MARVEL transmembrane domain containing 6)
- KREMEN1 (kringle containing transmembrane protein 1)
- MRNIP (MRN complex interacting protein)

Weak evidence from PAR-CLIP, PMID 20371350 (5):
ATP8B4 RFC5 PIGP KCTD15 DNAAF2

Weak evidence from PAR-CLIP, PMID 21572407 (4):
MOB1A, RHEBP1, FOXC1, ZNF611

Weak evidence from PAR-CLIP, PMID 22012620 (4):
- DBN1 (drebrin 1)
- FKBP15 (FKBP prolyl isomerase family member 15)
- PDE4D (phosphodiesterase 4D)
- STYK1 (STY kinase 1)

Weak evidence from PAR-CLIP, PMID 22100165 (8):
AKR7A2, FGF1, CADM2, RYBP, ZNF525, ZNF701, ANTXR2, CMTM4

Weak evidence from PAR-CLIP, PMID 22291592 (2):
DDR2, INO80B

Weak evidence from PAR-CLIP, PMID 23446348 (7):
SRRT GOLGA8B MTPN LSM14A F8A3 TOMM5 F8A2

Weak evidence from PAR-CLIP, PMID 23592263 (13):
GOLGA8A, TET3, MICAL2, TSC22D2, SLC38A2, SCD, KLHL38, YARS1, SLC2A14, RPL22, PANK1, CHAC1, TDRKH

Weak evidence from PAR-CLIP, PMID 24398324 (3):
- ZC3H11A (zinc finger CCCH-type containing 11A)
- TXNIP (thioredoxin interacting protein)
- RANBP10 (RAN binding protein 10)

Weak evidence from PAR-CLIP, PMID 26701625 (8):
BRD2 ELFN2 FBRS KMT2D LMNB2 MKNK2 NIBAN2 SERTAD2

Weak evidence from PAR-CLIP, PMID 27292025 (7):
CBARP, FBXO33, MPRIP, NPY4R, NUCB1, QSOX1, UNK

microRNA: hsa-miR-6857-3p
